MNXR182059: quinone reductase

Reaction: NADH (MNXM10) + menaquinone-11 (MNXM19277) + H(+) (MNXM1) = menaquinol-11 (MNXM12230) + NAD(+) (MNXM8)
Mass and charge balanced.
EC numbers: 1.6.5.2 (NAD(P)H dehydrogenase (quinone))

The same reaction in each source database:
- ModelSEED rxn36819 (quinone reductase; DT-diaphorase; NAD(P)H dehydrogenase; NAD(P)H dehydrogenase (quinone); NAD(P)H menadione reductase; NAD(P)H-quinone dehydrogenase; NAD(P)H-quinone oxidoreductase; NAD(P)H2 dehydrogenase (quinone); NAD(P)H: (quinone-acceptor)oxidoreductase; NAD(P)H: menadione oxidoreductase; NAD(P)H:(quinone-acceptor) oxidoreductase; NAD(P)H:quinone oxidoreductase; NADH-menadione reductase; NQO1; NQOR-RXN.c.metaexp.CPD-12128_CPD-9723_NAD_NADH; QR1; dehydrogenase, reduced nicotinamide adenine dinucleotide (phosphate, quinone); diaphorase; flavoprotein NAD(P)H-quinone reductase; menadione oxidoreductase; menadione reductase; naphthoquinone reductase; p-benzoquinone reductase; phylloquinone reductase; reduced NAD(P)H dehydrogenase; reduced nicotinamide-adenine dinucleotide (phosphate) dehydrogenase; viologen accepting pyridine nucleotide oxidoreductase; vitamin K reductase; vitamin-K reductase): NADH + H+ + MK-11 = NAD + MKH2-11
- ModelSEED rxn36897 (quinone reductase; DT-diaphorase; NAD(P)H dehydrogenase; NAD(P)H dehydrogenase (quinone); NAD(P)H menadione reductase; NAD(P)H-quinone dehydrogenase; NAD(P)H-quinone oxidoreductase; NAD(P)H2 dehydrogenase (quinone); NAD(P)H: (quinone-acceptor)oxidoreductase; NAD(P)H: menadione oxidoreductase; NAD(P)H:(quinone-acceptor) oxidoreductase; NAD(P)H:quinone oxidoreductase; NADH-menadione reductase; NQO1; NQOR-RXN.d.metaexp.CPD-12128_CPD-9723_NAD_NADH; QR1; dehydrogenase, reduced nicotinamide adenine dinucleotide (phosphate, quinone); diaphorase; flavoprotein NAD(P)H-quinone reductase; menadione oxidoreductase; menadione reductase; naphthoquinone reductase; p-benzoquinone reductase; phylloquinone reductase; reduced NAD(P)H dehydrogenase; reduced nicotinamide-adenine dinucleotide (phosphate) dehydrogenase; viologen accepting pyridine nucleotide oxidoreductase; vitamin K reductase; vitamin-K reductase): NADH + H+ + MK-11 = NAD + MKH2-11
